Proposed biosynthesis of the starter unit for rishirilide biosynthesis
Early Steps in the Biosynthetic Pathway of Rishirilide B. Philipp Schwarzer, et al. Molecules. 2020 Apr;25(8):1955. PMC7221717, F3

Proposed biosynthesis of the starter unit for rishirilide biosynthesis. (A) L-valine; (B) 2-ketoisovaleric acid; (C) isobutyryl-CoA; (D) isobutyryl-KSP; (E) 3-oxo-isohexanoyl-ACPP; (F) 3-hydroxy-ACPP (G) isohexanoyl-ACPP; (H) isohexanoyl-KS.
